Complex: Ragulator complex
Organism: Mus musculus
Complex Portal accession: CPX-4761
Also called: lysosomal mTORC1 scaffold complex; LAMTOR complex; late endosomal and lysosomal adaptor and MAPK and mTOR activator complex
Assembly: Heteropentamer

Involved in amino acid sensing and activation of mTORC1 (CPX-4473) promoting cell growth in response to growth factors, energy levels, and amino acids. Activated by amino acids through a mechanism involving the lysosomal V-ATPases and the membrane sensor SLC38A9 (Q8BGD6) which couples amino acid transport to activation of complex, Ragulator functions as a guanine nucleotide exchange factor activating the small Rag GTPases. Activated Ragulator and Rag GTPases function as a scaffold recruiting mTORC1 to lysosomes where it is in turn activated. LAMTOR1 is directly responsible for anchoring the Ragulator complex to membranes. Also required for late endosomes/lysosomes biogenesis, it may regulate both the recycling of receptors through endosomes and the MAPK signaling pathway through recruitment of some of its components to late endosomes.

Properties: Formed by tightly packed LAMTOR2/3 and LAMTOR4/5 heterodimers wrapped and held together by LAMTOR1, which anchors the complex to the lysosomal membrane by its N-terminal myristoyl and palmitoyl groups. The LAMTOR2/3 heterodimer associates with and serves as a guanine nucleotide exchange factor for Rag GTPases, whose GTP- bound forms recruit mTORC1 (CPX-4473) to the complex.

Gene Ontology: guanyl-nucleotide exchange factor activity (GO:0005085); Ragulator complex (GO:0071986); cellular response to amino acid stimulus (GO:0071230); molecular adaptor activity (GO:0060090); lysosomal membrane (GO:0005765); late endosome membrane (GO:0031902); TORC1 signaling (GO:0038202)

Components:
- Lamtor3 (Ragulator complex protein LAMTOR3, UniProt O88653), 1 copy
- Lamtor4 (Ragulator complex protein LAMTOR4, UniProt Q8CF66), 1 copy
- Lamtor1 (Ragulator complex protein LAMTOR1, UniProt Q9CQ22), 1 copy
- Lamtor5 (Ragulator complex protein LAMTOR5, UniProt Q9D1L9), 1 copy
- Lamtor2 (Ragulator complex protein LAMTOR2, UniProt Q9JHS3), 1 copy

PDB structures: 1VEU, 1SZV, 1VET
Evidence: biological system reconstruction evidence based on orthology evidence used in manual assertion (ECO:0005544)
References: PMID 29107538, PMID 29138253, PMID 25567906, PMID 29285400